Pathway figure: Sphingosine-1-phosphate (S1P) production and S1P/S1PR signaling pathways
Paper: Dental regenerative therapy targeting sphingosine-1-phosphate (S1P) signaling pathway in endodontics. Etsuko Matsuzaki, et al. Jpn Dent Sci Rev. 2020 Nov;56(1):127-134. PMC7567953, F1
Text mining of the figure suggests these Homo sapiens genes: SPNS2, S1PR1, S1PR2, S1PR3, S1PR4, S1PR5, SPHK2, SPHK1, RHO
Text mining of the figure suggests these Mus musculus genes: Spns2, S1pr2, S1pr3, S1pr4, S1pr5, Sphk2, Sphk1, Spl, ac, ras, Rho

Caption: Sphingosine-1-phosphate (S1P) production and S1P/S1PR signaling pathways. Phosphorylation of sphingosine (Sph) by sphingosine kinase (SphK) activated by extracellular signals leads to production of S1P. S1P lyase (SPL) is the enzyme responsible for degrading S1P. Extracellular S1P released via transporters acts as an autocrine or paracrine cue and activates or inhibits a variety of signaling pathways through G-protein-coupled receptors termed S1PR1-S1PR5, regulating cellular differentiation, migration, and growth.(SPP = S1P phosphatase, AC = adenylate cyclase, PLC = phospholipase C, PKC = protein kinase C, JNK = Jun amino terminal kinase)
